Reaction: N-Acetyllactosamine + 3'-Sialyllactose <-> Lactose + Sialyl-N-acetyllactosamine (SABIO-RK)
MetaNetX Reaction: MNXR131696

Trypanosoma cruzi: exo-alpha-sialidase (EC 3.2.1.18), Q26966. Source: Lactose derivatives are inhibitors of Trypanosoma cruzi trans-sialidase activity toward conventional substrates in vitro and in vivo (PMID 15070857).
  - 3'-Sialyllactose + N-Acetyllactosamine => Sialyl-N-acetyllactosamine + Lactose; tissue trypomastigote; rate law Michaelis-Menten; recombinant; pH 7, 25 °C; Km(N-Acetyllactosamine) 0.00057 M, concentration(3'-Sialyllactose) 0.001 M, concentration(unknown compound) 0.002 mg/ml, concentration(N-Acetyllactosamine) 0 to 0.002 M